6-deoxyerythronolide-B synthase (EC 2.3.1.94): catalytic mechanism

Thioesterase domain of 6-deoxyerythronolide B synthase, a polyketide synthase, catalyses the cyclisation and release of 6-deoxyerythronolide B via lactonisation. 6-deoxyerythronolide B is the macrocyclic core of the antibiotic erythromycin
Reference protein: Erythronolide synthase EryA3, eryA (Q03133) of Saccharopolyspora erythraea (Streptomyces erythraeus)
Reaction: 6-deoxyerythronolide B linear precursor (CHEBI:X00672) => coenzyme A(4-) (CHEBI:57287) + 6-deoxyerythronolide B (CHEBI:16089)

Mechanism proposal 1 (rating 3 of 3): The catalytic triad consists of Asp169, His259 and Ser142. His259, stabilised by Asp-169, acts as a base that deprotonates Ser-142, as it attacks the ACP6-bound thioester substrate, to yield an acyl-O-serine intermediate. The NH of Ala-143 may serve as the oxyanion stabilising residue. The enzyme-bound intermediate is subsequently attacked by a hydroxyl group on the polyketide chain.
Step 1. His259 deprotonates Ser142 which activates it for nucleophilic attack on the C1 carbonyl carbon.
Step 2. The oxyanion collapse resulting in the elimination of CoA which will accept a proton from the C13 OH
Step 3. The deprotonated C11 oxygen then nucleophilically attacks the C1 carbonyl carbon.
Step 4. The oxyanion intiates an elimination which results in the cleavage of the acyl-enzyme bond and the released Ser142 will then accept a proton from His259.
Chemical components: bimolecular nucleophilic addition, enzyme-substrate complex formation, intermediate terminated, overall product formed, native state of enzyme regenerated, enzyme-substrate complex cleavage, unimolecular elimination by the conjugate base, intermediate collapse, overall reactant used, intermediate formation, proton transfer
References: Crystal structure of the macrocycle-forming thioesterase domain of the erythromycin polyketide synthase: Versatility from a unique substrate channel (PMID:11752428); Structure and mechanism of assembly line polyketide synthases. (PMID:27266330); doi:10.1021/acscatal.6b01154

Catalytic residues:
- His3148 (His259 in PDB 1kez chain A, CATH 3.40.50.1820): proton acceptor, proton donor
- Asp3058 (Asp169 in PDB 1kez chain A, CATH 3.40.50.1820): electrostatic stabiliser, modifies pKa
- Ala3032 (Ala143 in PDB 1kez chain A, CATH 3.40.50.1820), main-N: electrostatic stabiliser
- Ser3031 (Ser142 in PDB 1kez chain A, CATH 3.40.50.1820): covalently attached, nucleofuge, nucleophile, proton acceptor, proton donor
